The Chloroplast Trigalactosyldiacylglycerol-5 (TGD5) Family. (TC 8.A.86)
============================================================

Transporter Classification Database family. Class 8: Accessory Factors Involved in Transport; subclass 8.A: Auxiliary transport proteins. 3 transport systems.

8.A.86.1.1  TGD5 of 91 aas and 2 TMSs. Involved in lipid transfer from TGD4 in the outer chloroplast envelope to the TGD1,2,3 ABC transporter in the inner envelope (Fan et al. 2015).
  Example: TGD5 of Arabidopsis thaliana (Mouse-ear cress)
  Protein: TGD5 (Q8VY77) - Protein TRIGALACTOSYLDIACYLGLYCEROL 5, chloroplastic - Arabidopsis thaliana (Mouse-ear cress) - 2 TMS - Plastid / Multi-pass membrane protein

8.A.86.1.2  Uncharacterized protein of 77 aas and 2 TMSs, Smo4.
  Example: Smo4 of Ostreococcus lucimarinus
  Protein: Smo4 (A4RST9) - Uncharacterized protein - Ostreococcus lucimarinus (strain CCE9901) - 2 TMS

8.A.86.1.18  TM9SF4 of 642 aas and 10 TMSs in a 1 (N-terminal) + 9 (1 + 2 + 2 + 2 + 2 TMS) arrangement. TM9SF4 is present in normal and leukemic hematopoietic cells, and its marked expression occurs at the level of AMLs displaying granulocytic differentiation (Paolillo et al. 2015). It promotes autophagic flux under amino acid starvation (Sun et al. 2018).
  Example: TM9SF4 of Homo sapiens
  Substrates: copper cation, zinc ion
  PMIDs: 9039502, 11780052, 15489334, 18088087
  Pfam: PF02990